Caption: Metabolic pathway map of metabolite changes in the comparison group. (A) Schematic diagram focusing on 8 key representative metabolic pathways. (B) Schematic diagram focusing on 3 key representative metabolic pathways. (C) Schematic diagram focusing on 2 key representative metabolic pathways. (Red indicates that the metabolite was up-regulated to accumulate in the comparison group, green indicates down-regulated accumulation, and gray indicates that this differential metabolite was not enriched in this comparison group. The d28PPO3-vs.-d28PPCK comparison group is shown on the left, and the d28UFO3-vs.-d28UFCK comparison group is shown on the right. For example, indicates that L-serine was not significantly enriched in the d28PPO3-vs-d28PPCK comparison group and up-regulated to accumulate in the d28UFO3-vs.-d28UFCK comparison group). (The identification data for the core metabolites shown in the figure are derived from Table S5)
Paper: Non-Targeted Metabolomics Analysis Reveals the Inhibition Mechanism of Ozone Treatment on Postharvest Blue Mold in Angelica sinensis. Jihui Xi, et al. Foods. 2026 Feb;15(3). PMC12897460, F10
Pathway figure: Metabolic pathway map of metabolite changes in the comparison group
